MNXR112116: 3-sulfolactate:NAD+ oxidoreductase

Reaction: NADH (MNXM10) + 3 H(+) (MNXM1) + 3-sulfopyruvate (MNXM594) = 3-sulfolactic acid (MNXM4995) + NAD(+) (MNXM8)
Mass and charge balanced.
EC numbers: 1.1.1.272 (D-2-hydroxyacid dehydrogenase (NADP(+)))

The same reaction in each source database:
- KEGG R08590 (3-sulfolactate:NAD+ oxidoreductase): 3-Sulfopyruvate + NADH + H+ <=> 3-Sulfolactate + NAD+
- ModelSEED rxn14302 (3-sulfolactate:NAD+ oxidoreductase; R08590): NADH + H+ + 3-Sulfopyruvate = NAD + 3-Sulfolactate
